Relations of Homo sapiens DSTN in Comparative Toxicogenomics Database, through Pathway Commons
This database curates links between chemicals and genes. Its gene-to-gene pairs are inferred by rule, often only because both genes are linked to the same chemical, so the cited papers may not show a direct effect.

DSTN has its expression controlled by NOG [PMID 27188386].
DSTN has its state changed by AQP7 [PMID 11972053, 32406909]; AQP9 [PMID 11972053, 19341753, 32406909]; AS3MT [PMID 28537708, 32406909]; CTSL [PMID 23968587, 32406909]; GSTO1 [PMID 16930657, 32406909]; OGA; PNP [PMID 12928150, 19248796, 32406909]; SLCO1B1 [PMID 16479312, 32406909].
DSTN is affected by 2,3,7,8-tetrachlorodibenzodioxine [PMID 20106945, 21632981, 34747641]; 4,4'-sulfonyldiphenol [PMID 34186270]; CGP 52608 [PMID 28238834]; Cuprizon [PMID 34122009]; FR900359 [PMID 37730182]; N,N,N',N'-tetrakis(2-pyridylmethyl)ethylenediamine [PMID 12756304]; N-methyl-N'-nitro-N-nitrosoguanidine [PMID 12634122]; Resveratrol [PMID 22234583]; aristolochic acid A [PMID 33212167]; arsenite(3-) [PMID 32406909]; benzo[a]pyrene [PMID 27901495]; bisphenol A [PMID 37567409]; cadmium atom [PMID 24067728, 24376830]; cannabidiol [PMID 34122009]; chloropicrin [PMID 26352163]; copper(II) sulfate [PMID 19549813]; crocidolite asbestos [PMID 29523930]; cyclosporin A [PMID 25562108]; dorsomorphin [PMID 27188386]; doxorubicin [PMID 29803840]; enzyme inhibitor [PMID 23301498]; ethyl methanesulfonate [PMID 23649840]; ivermectin [PMID 32959892]; kojic acid [PMID 16595896]; methyl methanesulfonate [PMID 23649840].
DSTN is affected by methylmercury chloride [PMID 28001369]; nickel sulfate [PMID 22714537]; okadaic acid [PMID 19397276]; quercetin [PMID 21632981]; sodium arsenite [PMID 22714537]; sunitinib [PMID 31533062]; valproic acid [PMID 23179753, 26272509, 27188386, 28001369]; zinc sulfate [PMID 12756304].
DSTN is in a complex with G3BP1; RORA.